Rho GTPase-activating protein 5 (ARHGAP5, UniProt Q13017)

Organism: Homo sapiens

Function
GTPase-activating protein for Rho family members (PubMed:8537347).

Regulation
D4-GDI, RHO activates (+) Rho GTPase-activating protein 5